Category: Protein prenyltransferase subunit beta
Organism: Homo sapiens
Source: UniProt family, family

Members (3):
1. FNTB, PGGT1B, RABGGTB